MNXR182795: TrnRxn_cpd30723

Reaction: sodium thiophosphate (MNXM681499) [side 1] = sodium thiophosphate (MNXM681499) [side 2]
Mass and charge balanced. Transport between compartments.
Compounds:
- sodium thiophosphate (MNXM681499; seedM:cpd30723)

The same reaction in each source database:
- ModelSEED rxn39191 (TrnRxn_cpd30723): sodium thiophosphate [inside] = sodium thiophosphate [outside]
